Sdha (MGI:MGI:1914195)
GO-CAM causal activity model. Organism: Mus musculus.

Other statements:
- Sdha (located in mitochondrial inner membrane) [PMID 12865426]
- Sdha (located in mitochondrion (part of brain)) [PMID 14651853]
- Sdha (located in mitochondrion (part of liver)) [PMID 14651853]
- Sdha (located in mitochondrion (part of metanephros)) [PMID 14651853]
- Sdha (located in mitochondrion) [PMID 19837698]